Fatty acid omega-oxidation
Organism: Homo sapiens. WikiPathways WP206.
Classified as: fatty acid metabolic pathway; fatty acid degradation pathway; lipid metabolism disorder; fatty acid omega degradation pathway

Dodecanoate, or lauric acid, is found in the fats and oils of both plants and animals, especially coconut and palm kernel oil. This pathway shows the degradation of dodecanoate leading to beta oxidation.
Created by Magali Jaillard, Marijke Vermeer, Michiel Adrieans, Ron Schormans and Chris Evelo.

Proteins on this pathway have targeted assays available via the CPTAC Assay Portal

Steps of the pathway (the order is not curated; it follows the arrows of the diagram):
1. CH3-(CH2)10-COO- => HO-CH-(CH2)10-COO- (catalysed by (CYP2E1, CYP3A4, CYP2D6, CYP1A1, CYP4A11, CYP1A2, CYP2A6))
2. HO-CH-(CH2)10-COO- => HOC-(CH2)10-COO- (catalysed by (ADH1C, ADH7, ADH1B, ADH6, ADH4, ADH1A))
3. HOC-(CH2)10-COO- => -OOC-(CH2)10-COO- (catalysed by (ALDH1A1, ALDH2))
4. -OOC-(CH2)10-COO- -> [Beta-oxidation] (dashed line)

Gene products (15): ADH1C, ALDH1A1, ADH7, CYP2E1, ADH1B, CYP3A4, CYP2D6, CYP1A1, ADH6, ALDH2, ADH4, ADH1A, CYP4A11, CYP1A2, CYP2A6

Small molecules: HO-CH-(CH2)10-COO-, CH3-(CH2)10-COO-, -OOC-(CH2)10-COO-, HOC-(CH2)10-COO-

Linked pathways: Beta-oxidation
Notes on components:
- HOC-(CH2)10-COO-: 14-hydroxytetradecanoic acid